CCDC50 (coiled-coil domain containing 50)
Signalling relations curated in SPIKE. Organism: Homo sapiens.

Interacts with: RPS3A (IP) [PMID 16169070]; RPS27A (Y2H) [PMID 18029035]; OTUD7B (Y2H) [PMID 18029035]; RPAIN [PMID 18029035]